Reaction: CTP (MNXM1103718) + 2-keto-3-deoxy-D-glycero-D-galactononic acid (MNXM730859) = diphosphate (MNXM11) + CMP-beta-3-deoxy-D-glycero-beta-D-galacto-non-2-ulopyranosonate (MNXM16753)
Mass and charge balanced.

The same reaction in each source database:
- SABIO-RK: CTP + 2-Keto-3-deoxy-D-glycero-D-galacto-nononic acid = Diphosphate + CMP-2-keto-3-deoxy-D-glycero-D-galacto-nononic acid

Names: N-acylneuraminate cytidylyltransferase
EC numbers: 2.7.7.43 (N-acylneuraminate cytidylyltransferase)
Source identifiers: SABIO-RK 13911
MetaNetX MNXR151056
